Reaction: 2 H(+) (MNXM1) [side 1] + 2 ADP (MNXM40333) [side 1] + 3 (R)-normetanephrine (MNXM734923) [side 2] + 2 phosphate (MNXM9) [side 1] = 2 ATP (MNXM3) [side 1] + 3 (R)-normetanephrine (MNXM734923) [side 1] + 2 H2O (WATER) [side 1]
Mass and charge balanced. Transport between compartments.
Compounds:
- H(+) (MNXM1; mnx:PROTON), H, charge 1, SMILES [H+]
- ADP (MNXM40333; chebi:456216), C10H12N5O10P2, charge -3, SMILES NC1=NC=NC2=C1N=CN2[C@@H]1O[C@H](COP(=O)([O-])OP(=O)([O-])[O-])[C@@H](O)[C@H]1O
- (R)-normetanephrine (MNXM734923; chebi:189645), C9H14NO3, charge 1, SMILES COC1=C(O)C=CC([C@@H](O)C[NH3+])=C1
- phosphate (MNXM9; chebi:43474), HO4P, charge -2, SMILES [H]OP(=O)([O-])[O-]
- ATP (MNXM3; chebi:30616), C10H12N5O13P3, charge -4, SMILES NC1=NC=NC2=C1N=CN2[C@@H]1O[C@H](COP(=O)([O-])OP(=O)([O-])OP(=O)([O-])[O-])[C@@H](O)[C@H]1O
- H2O (WATER; mnx:WATER), H2O, charge 0, SMILES [H]O[H]

The same reaction in each source database:
- BiGG: 2 ADP C10H12N5O10P2 [cytosol] + 2 H+ [cytosol] + 2 Phosphate [cytosol] + 3 L-Normetanephrine [extracellular] = 2 ATP C10H12N5O13P3 [cytosol] + 2 H2O H2O [cytosol] + 3 L-Normetanephrine [cytosol]
- VMH: 2 Water [cytosol] + 2 ATP [cytosol] + 3 L-Normetanephrine [cytosol] => 2 h [cytosol] + 2 ADP [cytosol] + 2 hydrogenphosphate [cytosol] + 3 L-Normetanephrine [extracellular]

Names: L-Normetanephrine seceretion via secretory vesicle (ATP driven)

Source identifiers: BiGG NORMETEVESSte, VMH NORMETEVESSte
MetaNetX MNXR102002
